PI3K-catalytic subunit [cytosol]
Signalling relations curated in SPIKE. Organism: Homo sapiens.
PI3K-catalytic subunit [cytosol]

Family with members: PIK3CA, PIK3CB
Member of: PI3K_Reactome (complex)